Curated chemical-gene interactions, Comparative Toxicogenomics Database
Organism: Caenorhabditis elegans

The compound results in increased expression of mRNA:
- age-1, daf-2 (PMID 29763691)

The compound results in decreased expression of mRNA:
- aak-2 (PMID 29763691)

The compound results in decreased activity of protein:
- ACHE (PMID 18569613)

Interactions in context:
- [Glucose co-treated with the compound] results in decreased expression of AAK-2 mRNA (PMID 29763691)
- [Glucose co-treated with the compound] results in increased expression of AGE-1 mRNA (PMID 29763691)
- CAT-2 protein results in increased susceptibility to [the compound co-treated with Glucose] (PMID 27995639)
- [Glucose co-treated with the compound] results in increased expression of DAF-2 mRNA (PMID 29763691)
- [Glucose co-treated with the compound] results in decreased expression of SIR-2.1 mRNA (PMID 29763691)
- [Glucose co-treated with the compound] results in increased expression of SNCA protein (PMID 29763691)

Effects on cell and tissue processes:
- [the compound co-treated with Glucose] results in decreased ATP biosynthetic process (PMID 29763691)
- the compound results in decreased ATP biosynthetic process (PMID 29763691)
- [the compound promotes the reaction [Glucose results in decreased long-term memory]] which results in decreased chemotaxis (PMID 27995639)
- [the compound promotes the reaction [Glucose results in decreased short-term memory]] which results in decreased chemotaxis (PMID 27995639)
- [the compound results in decreased long-term memory] which results in decreased chemotaxis (PMID 27995639)
- [the compound results in decreased short-term memory] which results in decreased chemotaxis (PMID 27995639)
- the compound promotes the reaction [Glucose results in decreased dopamine biosynthetic process] (PMID 27995639)
- the compound results in decreased dopamine biosynthetic process (PMID 27995639)
- Glucose promotes the reaction [the compound results in decreased learning] (PMID 29763691)
- the compound results in decreased learning (PMID 29763691)
- CAT-2 protein affects the reaction [the compound results in decreased locomotion involved in locomotory behavior] (PMID 27995639)
- [Glucose co-treated with the compound] results in decreased locomotion involved in locomotory behavior (PMID 27995639)
- the compound results in decreased locomotion involved in locomotory behavior (PMID 27995639)
- Glucose promotes the reaction [the compound results in decreased long-term memory] (PMID 29763691)
- the compound promotes the reaction [Glucose results in decreased long-term memory] (PMID 27995639)
- the compound results in decreased long-term memory (PMID 27995639, 29763691)
- Glucose promotes the reaction [the compound results in decreased negative chemotaxis] (PMID 27995639)
- the compound results in decreased negative chemotaxis (PMID 27995639)
- the compound promotes the reaction [Glucose results in decreased neuron death], in Head (PMID 27995639)
- the compound promotes the reaction [the compound results in decreased neuron death], in Body Regions (PMID 27995639)
- the compound results in decreased neuron death, in Head (PMID 27995639)
- the compound results in decreased neuron death, in Body Regions (PMID 27995639)
- Glucose promotes the reaction [the compound results in decreased neuron projection extension], in Dopaminergic Neurons (PMID 29763691)
- the compound results in decreased neuron projection extension, in Dopaminergic Neurons (PMID 29763691)
- [Glucose co-treated with the compound] results in increased protein oxidation (PMID 29763691)
- the compound results in increased protein oxidation (PMID 29763691)
- [the compound co-treated with Glucose] results in increased reactive oxygen species biosynthetic process (PMID 29763691)
- the compound results in increased reactive oxygen species biosynthetic process (PMID 29763691)
- the compound promotes the reaction [Glucose results in decreased short-term memory] (PMID 27995639)
- the compound results in decreased short-term memory (PMID 27995639)

Compound: Monocrotophos (MeSH D008999)
